MNXR170430: reaction in the MetaNetX namespace

Reaction: (2E)-5-methylhexenoyl-[ACP] (MNXM1090830) + NADH (MNXM10) = 5-methylhexanoyl-[ACP] (MNXM1090831) + NAD(+) (MNXM8)
Not balanced or not checked.
Compounds:
- (2E)-5-methylhexenoyl-[ACP] (MNXM1090830; rheaG:14097)
- NADH (MNXM10; chebi:57945), C21H27N7O14P2, charge -2, SMILES NC(=O)C1=CN([C@@H]2O[C@H](COP(=O)([O-])OP(=O)([O-])OC[C@H]3O[C@@H](N4C=NC5=C4N=CN=C5N)[C@H](O)[C@@H]3O)[C@@H](O)[C@H]2O)C=CC1
- 5-methylhexanoyl-[ACP] (MNXM1090831; rheaG:14098)
- NAD(+) (MNXM8; chebi:57540), C21H26N7O14P2, charge -1, SMILES NC(=O)C1=CC=C[N+]([C@@H]2O[C@H](COP(=O)([O-])OP(=O)([O-])OC[C@H]3O[C@@H](N4C=NC5=C4N=CN=C5N)[C@H](O)[C@@H]3O)[C@@H](O)[C@H]2O)=C1

The same reaction in each source database:
- Rhea 55124: (2E)-5-methylhexenoyl-[ACP] + NADH + H(+) = 5-methylhexanoyl-[ACP] + NAD(+)
